Reaction: Pyrene-1,8-dione (MNXM21404) = 1,8-Dihydroxypyrene (MNXM9549)
Not balanced or not checked.
Compounds:
- Pyrene-1,8-dione (MNXM21404; chebi:81609), C16H8O2, charge 0, SMILES O=C1C=CC2=CC=C3C=CC(=O)C4=C3C2=C1C=C4
- 1,8-Dihydroxypyrene (MNXM9549; chebi:81615), C16H10O2, charge 0, SMILES OC1=CC=C2C=CC3=CC=C(O)C4=C3C2=C1C=C4

The same reaction in each source database:
- KEGG: 1,8-Dihydroxypyrene <=> Pyrene-1,8-dione
- ModelSEED: 1,8-Dihydroxypyrene = 2 H+ + Pyrene-1,8-dione

Names: R09176

Source identifiers: KEGG R09176, ModelSEED rxn16038
MetaNetX MNXR112613
